One subsystem of ic_1306, a genome-scale metabolic model of Escherichia coli CFT073: 120 reactions and 81 genes.

reaction | equation | compartment | EC | gene rule | PMID
Silver transport out via proton antiport | Silver [cytosol] + H+ [extracellular space] -> Silver [extracellular space] + H+ [cytosol] | several | - | C_RS03045 and C_RS03050 and C_RS03055 and C_RS03060 | -
Aerobactin reductase | 2 Aerobactin + Flavin adenine dinucleotide reduced -> 2 Aerobactin minus Fe3 + Flavin adenine dinucleotide oxidized + 2 Fe2+ + 2 H+ | cytosol | - | - | -
Aerobactin secretion (to periplasm) | Aerobactin minus Fe3 [cytosol] + H+ [periplasm] -> Aerobactin minus Fe3 [periplasm] + H+ [cytosol] | several | - | - | -
Iron (Fe+2) transport out via proton antiport (periplasm) | Fe2+ [cytosol] + H+ [periplasm] -> Fe2+ [periplasm] + H+ [cytosol] | several | - | C_RS23000 | -
Iron (+2) transport in via permease (no H+) | Fe2+ [periplasm] -> Fe2+ [cytosol] | several | - | C_RS18005 | -
Iron (II) transport via ABC system (periplasm) | ATP [cytosol] + Fe2+ [periplasm] + H2O [cytosol] -> ADP [cytosol] + Fe2+ [cytosol] + H+ [cytosol] + Phosphate [cytosol] | several | - | C_RS19815 | -
Iron (II) transport in via proton symport (periplasm) | Fe2+ [periplasm] + H+ [periplasm] -> Fe2+ [cytosol] + H+ [cytosol] | several | - | C_RS13895 | -
Ferroxidase | 4 Fe2+ + 4 H+ + O2 -> 4 Iron (Fe3+) + 2 H2O | periplasm | 1.16.3.1 | C_RS00715 | -
Iron (III) transport via ABC system (periplasm to cytoplasm) | ATP [cytosol] + Iron (Fe3+) [periplasm] + H2O [cytosol] -> ADP [cytosol] + Iron (Fe3+) [cytosol] + H+ [cytosol] + Phosphate [cytosol] | several | 3.6.3.30 | - | -
Aerobactin reductase | 2 Aerobactin + Reduced FMN -> 2 Aerobactin minus Fe3 + 2 Fe2+ + FMN + 2 H+ | cytosol | - | - | -
Aerobactin reductase | 2 Aerobactin + Reduced riboflavin -> 2 Aerobactin minus Fe3 + 2 Fe2+ + 2 H+ + Riboflavin | cytosol | - | - | -
Aerobactin Fe-loading reaction (spontaneous) | Aerobactin minus Fe3 + Iron (Fe3+) -> Aerobactin | extracellular space | - | none (spontaneous) | -
Calcium (Ca+2) transport out via proton antiport (periplasm) | Calcium [cytosol] + H+ [periplasm] -> Calcium [periplasm] + H+ [cytosol] | several | - | C_RS07825 | -
Calcium / sodium antiporter (1:1) | Calcium [cytosol] + Sodium [periplasm] <-> Calcium [periplasm] + Sodium [cytosol] | several | - | C_RS18755 | -
Copper (Cu +1) ABC transporter (periplasm) | ATP [cytosol] + Cu+ [cytosol] + H2O [cytosol] -> ADP [cytosol] + Cu+ [periplasm] + H+ [cytosol] + Phosphate [cytosol] | several | 3.6.3.54 | copA [C_RS02780] | -
Cuprous Oxidase (Cu+1) | 4 Cu+ + 4 H+ + O2 -> 4 Copper + 2 H2O | periplasm | 1.16.3 | C_RS00715 | -
Copper transport in via permease (no H+) | Copper [periplasm] -> Copper [cytosol] | several | - | C_RS18005 | -
Copper (Cu+2) ABC transporter (periplasm) | ATP [cytosol] + Copper [cytosol] + H2O [cytosol] -> ADP [cytosol] + Copper [periplasm] + H+ [cytosol] + Phosphate [cytosol] | several | 3.6.3.4 | zntA [C_RS20165] | -
Cyanide sulfurtransferase (periplasmic) | Hydrogen cyanide + Thiosulfate -> H+ + Sulfite + Thiocyanate | periplasm | 2.8.1.1 | C_RS08335 | -
Coprogen(Fe(III)) reductase | 2 Coprogen + Flavin adenine dinucleotide reduced -> 2 Coprogen unloaded (no Fe(III)) + Flavin adenine dinucleotide oxidized + 2 Fe2+ + 2 H+ | cytosol | - | - | -
Coprogen unloaded secretion | Coprogen unloaded (no Fe(III)) [cytosol] + H+ [periplasm] -> Coprogen unloaded (no Fe(III)) [periplasm] + H+ [cytosol] | several | - | - | -
Coprogen unloaded secretion (extracellular) | Coprogen unloaded (no Fe(III)) [periplasm] + H+ [periplasm] -> Coprogen unloaded (no Fe(III)) [extracellular space] + H+ [cytosol] | several | - | - | -
Coprogen Fe-loading reaction (spontaneaous) | Coprogen unloaded (no Fe(III)) + Iron (Fe3+) -> Coprogen | extracellular space | - | none (spontaneous) | -
Coprogen(Fe(III)) reductase | 2 Coprogen + Reduced FMN -> 2 Coprogen unloaded (no Fe(III)) + 2 Fe2+ + FMN + 2 H+ | cytosol | - | - | -
Coprogen(Fe(III)) reductase | 2 Coprogen + Reduced riboflavin -> 2 Coprogen unloaded (no Fe(III)) + 2 Fe2+ + 2 H+ + Riboflavin | cytosol | - | - | -
Ferrichrome transport via ABC system (periplasm) | ATP [cytosol] + Ferrichrome [periplasm] + H2O [cytosol] -> ADP [cytosol] + Ferrichrome [cytosol] + H+ [cytosol] + Phosphate [cytosol] | several | 3.6.3.34 | C_RS00870 and C_RS00860 and C_RS00865 | -
Ferrichrome reductase | Flavin adenine dinucleotide reduced + 2 Ferrichrome -> Flavin adenine dinucleotide oxidized + 2 Fe2+ + 2 Ferrichrome minus Fe(III) + 2 H+ | cytosol | - | - | -
Ferrichrome (minus Fe) secretion (to periplasm) | Ferrichrome minus Fe(III) [cytosol] + H+ [periplasm] -> Ferrichrome minus Fe(III) [periplasm] + H+ [cytosol] | several | - | - | -
Ferrichrome (minus Fe) secretion (to extracellular) | Ferrichrome minus Fe(III) [periplasm] + H+ [periplasm] -> Ferrichrome minus Fe(III) [extracellular space] + H+ [cytosol] | several | - | - | -
Ferrichrome Fe(III)-loading reaction (spontaneous) | Iron (Fe3+) + Ferrichrome minus Fe(III) -> Ferrichrome | extracellular space | - | none (spontaneous) | -
Ferrichrome reductase | 2 Ferrichrome + Reduced FMN -> 2 Fe2+ + 2 Ferrichrome minus Fe(III) + FMN + 2 H+ | cytosol | - | - | -
Ferrichrome reductase | 2 Ferrichrome + Reduced riboflavin -> 2 Fe2+ + 2 Ferrichrome minus Fe(III) + 2 H+ + Riboflavin | cytosol | - | - | -
Ferric-dicitrate transport via ABC system (periplasm) | ATP [cytosol] + Fe(III)hydroxamate [periplasm] + H2O [cytosol] -> ADP [cytosol] + Fe(III)hydroxamate [cytosol] + H+ [cytosol] + Phosphate [cytosol] | several | - | C_RS00870 and C_RS00860 and C_RS00865 | -
Fe(III)hydroxamate reductase | Flavin adenine dinucleotide reduced + 2 Fe(III)hydroxamate -> Flavin adenine dinucleotide oxidized + 2 Fe2+ + 2 Fe(III)hydoxamate, unloaded + 2 H+ | cytosol | - | - | -
Fe(III)hydroxamate unloaded secretion | Fe(III)hydoxamate, unloaded [cytosol] + H+ [periplasm] -> Fe(III)hydoxamate, unloaded [periplasm] + H+ [cytosol] | several | - | - | -
Fe(III)hydroxamate unloaded secretion (extracellular) | Fe(III)hydoxamate, unloaded [periplasm] + H+ [periplasm] -> Fe(III)hydoxamate, unloaded [extracellular space] + H+ [cytosol] | several | - | - | -
Fe(III) hydroxamate Fe-loading reaction (spontaneaous) | Iron (Fe3+) + Fe(III)hydoxamate, unloaded -> Fe(III)hydroxamate | extracellular space | - | none (spontaneous) | -
Fe(III)hydroxamate reductase | 2 Fe(III)hydroxamate + Reduced FMN -> 2 Fe2+ + 2 Fe(III)hydoxamate, unloaded + FMN + 2 H+ | cytosol | - | - | -
Fe(III)hydroxamate reductase | 2 Fe(III)hydroxamate + Reduced riboflavin -> 2 Fe2+ + 2 Fe(III)hydoxamate, unloaded + 2 H+ + Riboflavin | cytosol | - | - | -
Enterochelin transport (secretion periplasm) | Enterochelin [periplasm] + H+ [periplasm] -> Enterochelin [extracellular space] + H+ [cytosol] | several | - | C_RS17965 | -
Enterobactin Fe(III) binding (spontaneous) | Enterochelin + Iron (Fe3+) -> Fe-enterobactin | extracellular space | - | none (spontaneous) | -
FMNH2-dependent monooxygenase | Reduced FMN + Isethionic acid + O2 -> FMN + Glycolaldehyde + H2O + H+ + Sulfite | cytosol | 1.14.14.5 | C_RS05075 | -
FMNH2-dependent monooxygenase (methanesulfonate) | Reduced FMN + Methanesulfonate + O2 -> Formaldehyde + FMN + H2O + H+ + Sulfite | cytosol | 1.14.14.34, 1.14.14.5 | C_RS05075 | -
FMNH2-dependent monooxygenase (ethanesulfonate) | Ethanesulfonate + Reduced FMN + O2 -> Acetaldehyde + FMN + H2O + H+ + Sulfite | cytosol | - | C_RS05075 | -
FMNH2-dependent monooxygenase (butanesulfonate) | Butanesulfonate + Reduced FMN + O2 -> Butanal + FMN + H2O + H+ + Sulfite | cytosol | 1.14.14.5 | C_RS05075 | -
FMNH2-dependent monooxygenase (sulfoacetate) | Reduced FMN + O2 + Sulfoacetate -> FMN + Glyoxylate + H2O + H+ + Sulfite | cytosol | - | C_RS05075 | -
Ferroxamine transport via ABC system (periplasm) | ATP [cytosol] + Generic ferrioxamine-Fe-III [periplasm] + H2O [cytosol] -> ADP [cytosol] + Generic ferrioxamine-Fe-III [cytosol] + H+ [cytosol] + Phosphate [cytosol] | several | - | C_RS00870 and C_RS00860 and C_RS00865 | -
Ferroxamine reductase | Flavin adenine dinucleotide reduced + 2 Generic ferrioxamine-Fe-III -> Flavin adenine dinucleotide oxidized + 2 Fe2+ + 2 Ferroxamine minus Fe(3) + 2 H+ | cytosol | - | C_RS25730 | -
Ferroxamine (minus Fe3) secretion (to periplasm) | Ferroxamine minus Fe(3) [cytosol] + H+ [periplasm] -> Ferroxamine minus Fe(3) [periplasm] + H+ [cytosol] | several | - | - | -
Ferroxamine (minus Fe3) secretion (to extracellular) | Ferroxamine minus Fe(3) [periplasm] + H+ [periplasm] -> Ferroxamine minus Fe(3) [extracellular space] + H+ [cytosol] | several | - | - | -
Ferroxamine Fe3-loading reaction (spontaneous) | Iron (Fe3+) + Ferroxamine minus Fe(3) -> Generic ferrioxamine-Fe-III | extracellular space | - | none (spontaneous) | -
Ferroxamine reductase | 2 Generic ferrioxamine-Fe-III + Reduced FMN -> 2 Fe2+ + 2 Ferroxamine minus Fe(3) + FMN + 2 H+ | cytosol | - | C_RS25730 | -
Ferroxamine reductase | 2 Generic ferrioxamine-Fe-III + Reduced riboflavin -> 2 Fe2+ + 2 Ferroxamine minus Fe(3) + 2 H+ + Riboflavin | cytosol | - | C_RS25730 | -
Fe-enterobactin transport via ABC system (periplasm) | ATP [cytosol] + Fe-enterobactin [periplasm] + H2O [cytosol] -> ADP [cytosol] + Fe-enterobactin [cytosol] + H+ [cytosol] + Phosphate [cytosol] | several | 3.6.3.34 | C_RS03165 and C_RS03145 and C_RS03155 and C_RS03150 | -
Enterochelin Esterase (Fe containing) | Fe-enterobactin + 3 H2O -> 3 2,3-dihydroxybenzoylserine + Iron (Fe3+) + 3 H+ | cytosol | - | C_RS03125 | -
Fe-enterobactin reduction (Fe(III)-unloading) | Flavin adenine dinucleotide reduced + 2 Fe-enterobactin -> 2 Enterochelin + Flavin adenine dinucleotide oxidized + 2 Fe2+ + 2 H+ | cytosol | - | - | -
Enterochelin Esterase | Enterochelin + 3 H2O -> 3 2,3-dihydroxybenzoylserine + 3 H+ | cytosol | 3.1.1 | C_RS03125 | -
Enterobactin hydrolase | Enterochelin + H2O -> 2-3-dihydroxybenzoylserine trimer | cytosol | - | C_RS03125 | -
Glycosyl transferase | Enterochelin + UDPglucose -> Enterobactin monoglycosylated + H+ + UDP | cytosol | - | C_RS05885 | -
Glycosyl transferase | Enterobactin monoglycosylated + UDPglucose -> H+ + Salmochelin-S4 + UDP | cytosol | - | C_RS05885 | -
Fe-enterobactin reduction (Fe(III)-unloading) | 2 Fe-enterobactin + Reduced FMN -> 2 Enterochelin + 2 Fe2+ + FMN + 2 H+ | cytosol | - | - | -
Fe-enterobactin reduction (Fe(III)-unloading) | 2 Fe-enterobactin + Reduced riboflavin -> 2 Enterochelin + 2 Fe2+ + 2 H+ + Riboflavin | cytosol | - | - | -
Ferric 2,3-dihydroxybenzoylserine transport via ABC system (periplasm) | ATP [cytosol] + Ferric 2,3-dihydroxybenzoylserine [periplasm] + H2O [cytosol] -> ADP [cytosol] + Ferric 2,3-dihydroxybenzoylserine [cytosol] + H+ [cytosol] + Phosphate [cytosol] | several | - | C_RS03165 and C_RS03145 and C_RS03155 and C_RS03150 | -
Release of Fe(III) from ferric 2,3-dihydroxybenzoylserine | Ferric 2,3-dihydroxybenzoylserine -> 2,3-dihydroxybenzoylserine + Iron (Fe3+) | cytosol | - | - | -
Chloride transport out via proton antiport (2:1) (periplasm) | 2 Chloride [periplasm] + H+ [cytosol] -> 2 Chloride [cytosol] + H+ [periplasm] | several | - | C_RS00880 or C_RS09345 | -
Hydrogen sulfide oxidation | Hydrogen sulfide + 2 O2 -> 2 H+ + Sulfate | cytosol | - | - | -
Mercury (Hg+2) ABC transporter (periplasm) | ATP [cytosol] + H2O [cytosol] + Mercury charged 2 [cytosol] -> ADP [cytosol] + H+ [cytosol] + Mercury charged 2 [periplasm] + Phosphate [cytosol] | several | - | zntA [C_RS20165] | -
Mercury (Hg+2) transport out via proton antiport (periplasm) | H+ [periplasm] + Mercury charged 2 [cytosol] -> H+ [cytosol] + Mercury charged 2 [periplasm] | several | - | C_RS23000 | -
Magnesium (Mg+2) transport in/out via proton antiport (periplasm) | 2 H+ [cytosol] + Magnesium [periplasm] <-> 2 H+ [periplasm] + Magnesium [cytosol] | several | - | - | -
Magnesium (+2) transport in via diffusion | Magnesium [periplasm] -> Magnesium [cytosol] | several | - | C_RS22385 | -
Magnesium (Mg+2) ABC transporter (ubtake, periplasm) | ATP [cytosol] + H2O [cytosol] + Magnesium [periplasm] -> ADP [cytosol] + H+ [cytosol] + Magnesium [cytosol] + Phosphate [cytosol] | several | 3.6.3.2 | C_RS25220 | -
Nitrious oxide transport (diffusion) | Nitrous oxide [periplasm] <-> Nitrous oxide [cytosol] | several | - | none (spontaneous) | -
Ammonia reversible transport (periplasm) | Ammonium [periplasm] <-> Ammonium [cytosol] | several | - | C_RS02615 (can also be spontaneous) | -
Molybdate transport via ABC system (periplasm) | ATP [cytosol] + H2O [cytosol] + Molybdate [periplasm] -> ADP [cytosol] + H+ [cytosol] + Molybdate [cytosol] + Phosphate [cytosol] | several | 3.6.3.29 | (C_RS03980 and modB [C_RS03985] and C_RS03990) or (C_RS14045 and C_RS14055 and C_RS14050 and C_RS23010) or (C_RS14045 and C_RS14055 and C_RS14050) | -
Sodium transport out via proton antiport (cytoplasm to periplasm) | H+ [periplasm] + Sodium [cytosol] -> H+ [cytosol] + Sodium [periplasm] | several | - | C_RS04385 or C_RS07825 | -
NO transport (diffusion) | Nitric oxide [periplasm] <-> Nitric oxide [cytosol] | several | - | none (spontaneous) | -
Sodium proton antiporter (H:NA is 2) (periplasm) | 2 H+ [periplasm] + Sodium [cytosol] -> 2 H+ [cytosol] + Sodium [periplasm] | several | - | nhaA [C_RS00110] | -
Sodium proton antiporter (H:NA is 1.5) (periplasm) | 3 H+ [periplasm] + 2 Sodium [cytosol] -> 3 H+ [cytosol] + 2 Sodium [periplasm] | several | - | C_RS07645 | -
O2 transport via diffusion (periplasm) | O2 [periplasm] <-> O2 [cytosol] | several | - | none (spontaneous) | -
Phosphate reversible transport via symport (periplasm) | H+ [periplasm] + Phosphate [periplasm] <-> H+ [cytosol] + Phosphate [cytosol] | several | - | C_RS17665 | -
Phosphate transport via ABC system (uptake, periplasm) | ATP [cytosol] + H2O [cytosol] + Phosphate [periplasm] -> ADP [cytosol] + H+ [cytosol] + 2 Phosphate [cytosol] | several | 3.6.3.27 | C_RS21930 and C_RS21925 and C_RS21935 and C_RS21940 | -
Selenate transport via proton symport (periplasm) | 2 H+ [periplasm] + Selenate [periplasm] -> 2 H+ [cytosol] + Selenate [cytosol] | several | - | C_RS14045 and C_RS14060 and C_RS14055 and C_RS14050 | -
Selenate reductase | Menaquinol 8 + Selenate -> H2O + Menaquinone 8 + Selenite | cytosol | - | C_RS09320 and C_RS09325 and C_RS09330 and C_RS09335 | -
Selenate glutathione reductase | 4 Reduced glutathione + 2 H+ + Selenite -> Selenodiglutathione + Oxidized glutathione + 3 H2O | cytosol | - | - | -
Selenate glutathione reductase II | Selenodiglutathione + H+ + Nicotinamide adenine dinucleotide phosphate - reduced -> Glutathiolselenolate + Reduced glutathione + Nicotinamide adenine dinucleotide phosphate | cytosol | - | - | -
Selenate glutathione reductase III | Glutathiolselenolate + Nicotinamide adenine dinucleotide phosphate - reduced -> Reduced glutathione + Nicotinamide adenine dinucleotide phosphate + Selenide | cytosol | - | - | -
Arsenate reductase | Arsenate + 2 Reduced glutathione -> Arsenite + Oxidized glutathione + H2O | cytosol | 1.20.4.1 | C_RS20340 and C_RS06250 | -
SO2 transport via diffusion (periplasm) | Sulfur dioxide [periplasm] <-> Sulfur dioxide [cytosol] | several | - | none (spontaneous) | -
Sulfate transport in via proton symport (periplasm to cytoplasm) | H+ [periplasm] + Sulfate [periplasm] -> H+ [cytosol] + Sulfate [cytosol] | several | - | C_RS07770 | -
Selenite transport via proton symport (periplasm) | H+ [periplasm] + Selenite [periplasm] -> H+ [cytosol] + Selenite [cytosol] | several | - | C_RS14045 and C_RS14060 and C_RS14055 and C_RS14050 | -
Sulfate transport via ABC system (periplasm) | ATP [cytosol] + H2O [cytosol] + Sulfate [periplasm] -> ADP [cytosol] + H+ [cytosol] + Phosphate [cytosol] + Sulfate [cytosol] | several | 3.6.3.25 | (C_RS14045 and C_RS14060 and C_RS14055 and C_RS14050) or (C_RS03980 and modB [C_RS03985] and C_RS03990) or (C_RS14045 and C_RS14055 and C_RS14050 and C_RS23010) | -
Thiosulfate transport via ABC system (periplasm) | ATP [cytosol] + H2O [cytosol] + Thiosulfate [periplasm] -> ADP [cytosol] + H+ [cytosol] + Phosphate [cytosol] + Thiosulfate [cytosol] | several | 3.6.3.25 | (C_RS14045 and C_RS14060 and C_RS14055 and C_RS14050) or (C_RS14045 and C_RS14055 and C_RS14050 and C_RS23010) | -
Tungstate transport via ABC system (periplasm) | ATP [cytosol] + H2O [cytosol] + Tungstate [periplasm] -> ADP [cytosol] + H+ [cytosol] + Phosphate [cytosol] + Tungstate [cytosol] | several | 3.6.3.55 | C_RS03980 and modB [C_RS03985] and C_RS03990 | -
Salmochelin S4 Fe III binding spontaneous | Iron (Fe3+) + Salmochelin-S4 -> Salmochelin-S4-Fe-III | extracellular space | - | none (spontaneous) | -
Salmochelin s2 Fe III sequestration | Iron (Fe3+) + Salmochelin-S2 -> Salmochelin-S2-Fe-III | extracellular space | - | none (spontaneous) | -
Salmochelin s2 Fe III import | H+ [periplasm] + Salmochelin-S2-Fe-III [extracellular space] -> H+ [cytosol] + Salmochelin-S2-Fe-III [periplasm] | several | - | C_RS05865 | -
Salmochelin s2 Fe III transport via ABC system periplasm | ATP [cytosol] + H2O [cytosol] + Salmochelin-S2-Fe-III [periplasm] -> ADP [cytosol] + H+ [cytosol] + Phosphate [cytosol] + Salmochelin-S2-Fe-III [cytosol] | several | - | C_RS03165 and C_RS03145 and C_RS03155 and C_RS03150 | -
Salmochelin S4 Fe III transport via ABC system periplasm | ATP [cytosol] + H2O [cytosol] + Salmochelin-S4-Fe-III [periplasm] -> ADP [cytosol] + H+ [cytosol] + Phosphate [cytosol] + Salmochelin-S4-Fe-III [cytosol] | several | - | C_RS03165 and C_RS03145 and C_RS03155 and C_RS03150 | -
Cadmium (Cd+2) ABC transporter (periplasm) | ATP [cytosol] + Cadmium [cytosol] + H2O [cytosol] -> ADP [cytosol] + Cadmium [periplasm] + H+ [cytosol] + Phosphate [cytosol] | several | 3.6.3.46, 3.6.3.3 | zntA [C_RS20165] | -
Cadmium (+2) transport in via permease (no H+) | Cadmium [periplasm] -> Cadmium [cytosol] | several | - | C_RS18005 | -
Cadmium (Cd+2) transport out via proton antiport (periplasm) | Cadmium [cytosol] + H+ [periplasm] -> Cadmium [periplasm] + H+ [cytosol] | several | - | C_RS23000 or C_RS03915 | -
Cobalt (Co+2) ABC transporter (periplasm) | ATP [cytosol] + Co2+ [cytosol] + H2O [cytosol] -> ADP [cytosol] + Co2+ [periplasm] + H+ [cytosol] + Phosphate [cytosol] | several | - | zntA [C_RS20165] | -
Cobalt transport in via permease (no H+) | Co2+ [periplasm] -> Co2+ [cytosol] | several | - | C_RS18005 or C_RS22385 | -
Cobalt (Co+2) transport out via proton antiport (periplasm) | Co2+ [cytosol] + H+ [periplasm] -> Co2+ [periplasm] + H+ [cytosol] | several | - | C_RS03915 or C_RS23000 | -
Potassium ABC transporter (periplasm) | ATP [cytosol] + H2O [cytosol] + Potassium [periplasm] -> ADP [cytosol] + H+ [cytosol] + Potassium [cytosol] + Phosphate [cytosol] | several | 3.6.3.10, 3.6.3.12 | (C_RS03685 and C_RS03680 and C_RS03675) or (C_RS03685 and C_RS03680 and C_RS03675 and c0784) | -
Potassium transport out via proton antiport (periplasm) | H+ [periplasm] + Potassium [cytosol] -> H+ [cytosol] + Potassium [periplasm] | several | - | C_RS07825 or C_RS04385 or C_RS19530 or C_RS00265 | -
Potassium transport in via proton symport (periplasm) | H+ [periplasm] + Potassium [periplasm] -> H+ [cytosol] + Potassium [cytosol] | several | - | (C_RS08280 and C_RS19220 and C_RS22655) or C_RS08025 or trkD [C_RS22035] | -
Manganese (Mn+2) transport out via proton antiport (periplasm) | H+ [periplasm] + Manganese [cytosol] -> H+ [cytosol] + Manganese [periplasm] | several | - | C_RS23000 or C_RS03915 | -
Manganese transport in via permease (no H+) | Manganese [periplasm] -> Manganese [cytosol] | several | - | C_RS18005 | -
Manganese Mn2 transport via ABC system periplasm | ATP [cytosol] + H2O [cytosol] + Manganese [periplasm] -> ADP [cytosol] + H+ [cytosol] + Manganese [cytosol] + Phosphate [cytosol] | several | 3.6.3.35 | C_RS07480 and C_RS07475 and C_RS07470 and C_RS08545 | -
Nickel transport via ABC system (uptake, periplasm) | ATP [cytosol] + H2O [cytosol] + Nickel [periplasm] -> ADP [cytosol] + H+ [cytosol] + Nickel [cytosol] + Phosphate [cytosol] | several | 3.6.3.24 | (C_RS20200 and C_RS20205 and C_RS20210 and C_RS20215 and C_RS20220) or C_RS25220 | -
Nickle (Ni+2) ABC transporter (periplasm) | ATP [cytosol] + H2O [cytosol] + Nickel [cytosol] -> ADP [cytosol] + H+ [cytosol] + Nickel [periplasm] + Phosphate [cytosol] | several | 3.6.3.24 | zntA [C_RS20165] | -
Nickel (+2) transport in via permease (no H+) | Nickel [periplasm] -> Nickel [cytosol] | several | - | C_RS22385 | -
Nickle (Ni+2) transport out via proton antiport (periplasm) | H+ [periplasm] + Nickel [cytosol] -> H+ [cytosol] + Nickel [periplasm] | several | - | C_RS23000 or C_RS03915 | -
Nitrate transport in via nitrite antiport (periplasm) | Nitrite [cytosol] + Nitrate [periplasm] -> Nitrite [periplasm] + Nitrate [cytosol] | several | - | C_RS07865 | -
Nitrite transport in via proton symport, reversible (periplasm) | H+ [periplasm] + Nitrite [periplasm] <-> H+ [cytosol] + Nitrite [cytosol] | several | - | C_RS19620 or C_RS07865 | -
Zinc (Zn+2) ABC transporter, efflux (periplasm) | ATP [cytosol] + H2O [cytosol] + Zinc [cytosol] -> ADP [cytosol] + H+ [cytosol] + Phosphate [cytosol] + Zinc [periplasm] | several | 3.6.3.5 | zntA [C_RS20165] | -
Zinc transport in via permease (no H+) | Zinc [periplasm] -> Zinc [cytosol] | several | - | C_RS18005 | -
Zinc (Zn+2) transport out via proton antiport (periplasm) | H+ [periplasm] + Zinc [cytosol] -> H+ [cytosol] + Zinc [periplasm] | several | - | C_RS23000 or C_RS03915 | -
Zinc (Zn+2) transport via ABC system (periplasm) | ATP [cytosol] + H2O [cytosol] + Zinc [periplasm] -> ADP [cytosol] + H+ [cytosol] + Phosphate [cytosol] + Zinc [cytosol] | several | 3.6.3.5 | C_RS10755 and C_RS10765 and C_RS10760 | -

Genes: C_RS03045, C_RS03050, C_RS03055, C_RS03060, C_RS20340, C_RS06250, C_RS07825, C_RS18755, zntA, C_RS18005, C_RS23000, C_RS03915, C_RS00715, copA, C_RS08335, C_RS03125, C_RS00870, C_RS00860, C_RS00865, C_RS17965, C_RS05075, C_RS19815, C_RS13895, C_RS25730, C_RS03165, C_RS03145, C_RS03155, C_RS03150, C_RS00880, C_RS09345, C_RS22385, C_RS03685, C_RS03680, C_RS03675, c0784, C_RS08280, C_RS19220, C_RS22655, C_RS08025, trkD, C_RS04385, C_RS19530, C_RS00265, C_RS25220, C_RS02615, C_RS20200, C_RS20205, C_RS20210, C_RS20215, C_RS20220, C_RS03980, modB, C_RS03990, C_RS14045, C_RS14055, C_RS14050, C_RS23010, C_RS07865, C_RS19620, nhaA, C_RS07645, C_RS17665, C_RS21930, C_RS21925, C_RS21935, C_RS21940, C_RS09320, C_RS09325, C_RS09330, C_RS09335, C_RS14060, C_RS07770, C_RS10755, C_RS10765, C_RS10760, C_RS05885, C_RS05865, C_RS07480, C_RS07475, C_RS07470, C_RS08545

Subsystem: Inorganic Ion Transport and Metabolism